One subsystem of iLJ478, a genome-scale metabolic model of Thermotoga maritima MSB8: 1 reaction and 1 gene.

1. Hydroxypyruvate reductase (NADH), EC 1.1.1.26, 1.1.1.29, 1.1.1.81
   H+ + Hydroxypyruvate + NADH <-> (R)-Glycerate + NAD+  (cytosol)
   Genes: TM1401

Subsystem: Serine Metabolism